GSDME: pathway-derived functional interactions
Reactome functional interaction network. Organism: Homo sapiens.

- GSDME acts on [activation] CYCS, HMGB1.
- GSDME is acted on by [catalysis] CASP3, GZMB.
- GSDME is acted on by [expression control] POU2F2.
- GSDME is functionally linked, without direction, to [same reaction] BAK1, BAX, GSDMD.